Relations of Homo sapiens REG1CP in Comparative Toxicogenomics Database, through Pathway Commons

REG1CP is affected by 4,4'-sulfonyldiphenol [PMID 31601247]; Arsenic [PMID 25304211]; Lactic Acid [PMID 30851411]; benzo[a]pyrene [PMID 27901495]; sodium arsenite [PMID 29301061].